Reaction: H2O + (R)-alpha-Cyano(6-methoxy-2-naphthyl)-methyl-(1S)-trans-3-(2,2-dichlorovinyl)-2,2-dimethylcyclopropane carboxylate <-> (1S)-trans-3-(2,2-Dichlorovinyl)-2,2-dimethylcyclopropane carboxylate + (R)-alpha-Cyano(6-methoxy-2-naphthyl)-methanol (SABIO-RK)
MetaNetX Reaction: MNXR134095

Homo sapiens: carboxylesterase (EC 3.1.1.1), CES2 (O00748). Source: Characterization of pyrethroid hydrolysis by the human liver carboxylesterases hCE-1 and hCE-2 (PMID 16359636).
  - (R)-alpha-Cyano(6-methoxy-2-naphthyl)-methyl-(1S)-trans-3-(2,2-dichlorovinyl)-2,2-dimethylcyclopropane carboxylate + H2O => (R)-alpha-Cyano(6-methoxy-2-naphthyl)-methanol + (1S)-trans-3-(2,2-Dichlorovinyl)-2,2-dimethylcyclopropane carboxylate; tissue liver; rate law Michaelis-Menten; recombinant; pH 8, 37 °C; Km((R)-alpha-Cyano(6-methoxy-2-naphthyl)-methyl-(1S)-trans-3-(2,2-dichlorovinyl)-2,2-dimethylcyclopropane carboxylate) 1.9e-06 ± 7e-07 M, kcat 0.03667 ± 0.005 s^-1, kcat/Km((R)-alpha-Cyano(6-methoxy-2-naphthyl)-methyl-(1S)-trans-3-(2,2-dichlorovinyl)-2,2-dimethylcyclopropane carboxylate) 2e+04 ± 6667 M^-1 s^-1
Homo sapiens: carboxylesterase (EC 3.1.1.1), CES1 (P23141). Source: Characterization of pyrethroid hydrolysis by the human liver carboxylesterases hCE-1 and hCE-2 (PMID 16359636).
  - H2O + (R)-alpha-Cyano(6-methoxy-2-naphthyl)-methyl-(1S)-trans-3-(2,2-dichlorovinyl)-2,2-dimethylcyclopropane carboxylate => (R)-alpha-Cyano(6-methoxy-2-naphthyl)-methanol + (1S)-trans-3-(2,2-Dichlorovinyl)-2,2-dimethylcyclopropane carboxylate; tissue liver; rate law Michaelis-Menten; recombinant; pH 8, 37 °C; Km((R)-alpha-Cyano(6-methoxy-2-naphthyl)-methyl-(1S)-trans-3-(2,2-dichlorovinyl)-2,2-dimethylcyclopropane carboxylate) 1.9e-06 ± 8e-07 M, kcat 0.02833 ± 0.006667 s^-1, kcat/Km((R)-alpha-Cyano(6-methoxy-2-naphthyl)-methyl-(1S)-trans-3-(2,2-dichlorovinyl)-2,2-dimethylcyclopropane carboxylate) 1.45e+04 ± 500 M^-1 s^-1